# rno-miR-10b-5p

Organism: Rattus norvegicus
Source: miRTarBase
Content: experimentally tested microRNA to target interactions; genes are those of the organism named

Repressed targets with strong evidence (3):
- Bdnf (brain-derived neurotrophic factor): Luciferase reporter assay; PMID 25755749
- Rhoc (ras homolog family member C): Microarray, qRT-PCR, Western blot; PMID 21176238
- Tgfb2 (transforming growth factor, beta 2): Luciferase reporter assay (site UUAAGUCUGUGGGUUCUACAGGU); PMID 36094536
